MNXR190565: Betaine lipid synthase (3-amino-3-carboxypropyltransferase) (18:1(11Z)/18:1(9Z))

Reaction: S-methyl-5'-thioadenosine (MNXM1101977) + Diacylglycerolhomoserine (18:1(11Z)/18:1(9Z)) (MNXM148220) = S-adenosyl-L-methionine (MNXM1363767) + 1,2-Diacyl-sn-glycerol (1-(11Z)-octadecenoyl,2-(9Z)-octadecenoyl, 18:1(11Z)/18:1(9Z)) (MNXM145566)
Not balanced or not checked.
Compounds:
- S-methyl-5'-thioadenosine (MNXM1101977; chebi:17509), C11H15N5O3S, charge 0, SMILES CSC[C@H]1O[C@@H](N2C=NC3=C2N=CN=C3N)[C@H](O)[C@@H]1O
- Diacylglycerolhomoserine (18:1(11Z)/18:1(9Z)) (MNXM148220; biggM:dghs18111Z1819Z)
- S-adenosyl-L-methionine (MNXM1363767; chebi:59789), C15H23N6O5S, charge 1, SMILES C[S+](CC[C@H]([NH3+])C(=O)[O-])C[C@H]1O[C@@H](N2C=NC3=C2N=CN=C3N)[C@H](O)[C@@H]1O
- 1,2-Diacyl-sn-glycerol (1-(11Z)-octadecenoyl,2-(9Z)-octadecenoyl, 18:1(11Z)/18:1(9Z)) (MNXM145566; biggM:12dgr18111Z1819Z)

The same reaction in each source database:
- BiGG ACPT18111Z1819Z (Betaine lipid synthase (3-amino-3-carboxypropyltransferase) (18:1(11Z)/18:1(9Z))): 5-Methylthioadenosine + H+ + Diacylglycerolhomoserine (18:1(11Z)/18:1(9Z)) = S-Adenosyl-L-methionine + 1,2-Diacyl-sn-glycerol (1-(11Z)-octadecenoyl,2-(9Z)-octadecenoyl, 18:1(11Z)/18:1(9Z))
- ModelSEED rxn34844 (betaine lipid synthase (3-amino-3-carboxypropyltransferase) (18:1(11Z)/18:1(9Z)); R_ACPT18111Z1819Z): S-Adenosyl-L-methionine + 1,2-Diacyl-sn-glycerol (1-(11Z)-octadecenoyl,2-(9Z)-octadecenoyl, 18:1(11Z)/18:1(9Z)) = H+ + 5-Methylthioadenosine + diacylglycerolhomoserine (18:1(11Z)/18:1(9Z))
